Pathway figure: Hypothesized mechanisms of Netrin-1 in the white adipose tissue during HFD-induced hypoxia
Paper: Netrin-1 disrupt high-fat-diet-induced adipogenesis via the PPARγ and Wnt/β-catenin signaling pathways. Hang Shi, et al. Commun Biol. 2026;9(NA). PMC13035891, F7
Text mining of the figure suggests these Homo sapiens genes: CTNNB1, APC, GSK3A, PPARG
Text mining of the figure suggests these Mus musculus genes: Hif1a, Ctnnb1, Apc, Gsk3a, Pparg

Caption: HFD-induced adipose hypoxia upregulates Netrin-1 expression in the mature adipocytes. This increased level of Netrin-1 would exert a paracrine effect on local preadipocytes, affecting preadipocytes proliferation and function. Thus, Netrin-1 would disrupt adipogenesis and fat storage, an important compensatory approach during excessive calories intake, by inhibiting PPARγ activity. The inhibition of PPARγ activity could possibly be conducted through the Wnt/β-catenin signaling pathway, which has been reported to inhibit the PPARγ activity, resulting in impeded adipogenesis and abnormal fat deposition. Graphic created in BioRender. Winx, S. (2026) https://BioRender.com/8zntys0
